Proguanil (INN)
KEGG drug D08428

Properties
- Formula: C11H16ClN5
- Exact mass: 253.1094
- Mol weight: 253.73

Efficacy
- Antimalarial

Targets
- dihydrofolate reductase

Pathways of the targets
- Pyrimidine metabolism (ko00240)
- One carbon pool by folate (ko00670)
- Folate biosynthesis (ko00790)

Metabolism
- Enzyme: CYP2C19

Interactions
- Drug interaction

Class
- Antiparasitic
- DG01932  Antifolate, antiprotozoal
- Metabolizing enzyme substrate
- DG01639  CYP2C19 substrate

Classification
- Anatomical Therapeutic Chemical (ATC) classification > P ANTIPARASITIC PRODUCTS, INSECTICIDES AND REPELLENTS > P01 ANTIPROTOZOALS > P01B ANTIMALARIALS > P01BB Biguanides > P01BB01 Proguanil
- Drug groups > Antiparasitic > DG01932  Antifolate, antiprotozoal > DG01018  Proguanil
- Drug groups > Metabolizing enzyme substrate > DG01639  CYP2C19 substrate > DG01018  Proguanil
- Antimicrobials > Antiparasitics > Antmalarials > Biguanide
- Drug metabolizing enzymes and transporters [br08309.html] > Drug metabolizing enzymes

Comment
- Biguanide
- Same as: C07631
- ATC code: P01BB01
- Chemical structure group: DG01018

Cross-references
- CAS: 500-92-5
- PubChem: 96025114
- ChEBI: 8455
- PDB-CCD: XEW[PDBj]
- LigandBox: D08428
- NIKKAJI: J9.398J
